Compound: delta-Guanidinovaleric acid
KEGG compound C13688

## Properties
Formula: C6H13N3O2
Exact mass: 159.1008
Mol weight: 159.1863

## Cross-references
CAS: 462-93-1
PubChem: 586277
ChEBI: 35079
PDB-CCD: GVA[PDBj]
NIKKAJI: J484.851I
